acyl phosphatidylglycerol hexadec-9-enoyl (cpd15406) in ModelSEED biochemistry

formula C54H98O11P, charge -1, mass 953.0

BiGG apg161

Formed in:
- 2-Acyl-sn-glycero-3-phosphoethanolamine hexadec-9-enoyl + Phosphatidylglycerol dihexadec-9-enoyl <=> Glycerophosphoethanolamine + acyl phosphatidylglycerol hexadec-9-enoyl (rxn08828)
- 2-Acyl-sn-glycero-3-phosphoglycerol hexadec-9-enoyl + Phosphatidylglycerol dihexadec-9-enoyl <=> Glycerophosphoglycerol + acyl phosphatidylglycerol hexadec-9-enoyl (rxn08835)